Relations of Homo sapiens APPL1 in PhosphoSitePlus, through Pathway Commons

APPL1 has its phosphorylation controlled by PRKACA [PMID 17765681, 24275569, 24719451, 27251275, 29212031]; PRKCA [PMID 20095645, 22685300].